MNXR95283: Acn23acngalgbside transport

Reaction: Sialyl (2,3) sialyl (2,6) galactosylgloboside (MNXM163579) [side 1] = Sialyl (2,3) sialyl (2,6) galactosylgloboside (MNXM163579) [side 2]
Mass and charge balanced. Transport between compartments.

The same reaction in each source database:
- BiGG ACN23ACNGALGBSIDEte_cho (Acn23acngalgbside transport): Sialyl (2,3) sialyl (2,6) galactosylgloboside [extracellular] = Sialyl (2,3) sialyl (2,6) galactosylgloboside [cytosol]
- BiGG ACN23ACNGALGBSIDEtg_cho (Acn23acngalgbside intracellular transport): Sialyl (2,3) sialyl (2,6) galactosylgloboside [Golgi] = Sialyl (2,3) sialyl (2,6) galactosylgloboside [cytosol]
- BiGG EX_acn23acngalgbside_cho_e (Sialyl (2,3) sialyl (2,6) galactosylgloboside (cho) exchange): Sialyl (2,3) sialyl (2,6) galactosylgloboside [model boundary] = Sialyl (2,3) sialyl (2,6) galactosylgloboside [extracellular]
